Complex: Vangl2-Dvl2 complex
Organism: Mus musculus
Source: CORUM 5.0

Subunits:
1. Dvl2
2. Vangl2